2-deoxy-D-ribose 1-phosphate degradation in Clostridium botulinum (strain Kyoto / Type A2)

Class: Carbohydrate degradation

Sub-pathway: D-glyceraldehyde 3-phosphate and acetaldehyde from 2-deoxy-alpha-D-ribose 1-phosphate
Step 2 of 2: Deoxyribose-phosphate aldolase, gene deoC (CLM_1804), UniProt C1FN33, EC 4.1.2.4
  2-deoxy-D-ribose 5-phosphate = D-glyceraldehyde 3-phosphate + acetaldehyde [RHEA:12821]
  Location: Cytoplasm
  Function: Catalyzes a reversible aldol reaction between acetaldehyde and D-glyceraldehyde 3-phosphate to generate 2-deoxy-D-ribose 5-phosphate.
  Evidence for the pathway: by sequence model
